MNXR133043: aldehyde dehydrogenase (NAD(+))

Reaction: NADH + 6,7-Dimethoxycoumarin-4-carboxylate = 6,7-Dimethoxycoumarin-4-carboxaldehyde + NAD(+) + H2O
Not balanced or not checked.
Compounds:
- NADH (MNXM10; chebi:57945), C21H27N7O14P2, charge -2, SMILES NC(=O)C1=CN([C@@H]2O[C@H](COP(=O)([O-])OP(=O)([O-])OC[C@H]3O[C@@H](N4C=NC5=C4N=CN=C5N)[C@H](O)[C@@H]3O)[C@@H](O)[C@H]2O)C=CC1
- 6,7-Dimethoxycoumarin-4-carboxylate (MNXM166605; sabiorkM:20937)
- 6,7-Dimethoxycoumarin-4-carboxaldehyde (MNXM166604; sabiorkM:20936)
- NAD(+) (MNXM8; chebi:57540), C21H26N7O14P2, charge -1, SMILES NC(=O)C1=CC=C[N+]([C@@H]2O[C@H](COP(=O)([O-])OP(=O)([O-])OC[C@H]3O[C@@H](N4C=NC5=C4N=CN=C5N)[C@H](O)[C@@H]3O)[C@@H](O)[C@H]2O)=C1
- H2O (WATER; mnx:WATER), H2O, charge 0, SMILES [H]O[H]
EC numbers: 1.2.1.3 (aldehyde dehydrogenase (NAD(+)))

The same reaction in each source database:
- SABIO-RK 6905: NAD+ + H2O + 6,7-Dimethoxycoumarin-4-carboxaldehyde = NADH + H+ + 6,7-Dimethoxycoumarin-4-carboxylate
